Protein: Pacsin1 (protein kinase C and casein kinase substrate in neurons 1)
Species: Mus musculus
Database: PhosphoSitePlus regulatory sites
Protein type: Adaptor/scaffold
UniProt: Q61644

Modified sites with a known effect (3):
- S76 phosphorylation: EKGPQYGsLERAWGA | domain FCH | function: protein conformation | PMID 22355135
- T181 phosphorylation: SKTEQSVtPEQQKKL | function: molecular association, regulation; protein processing | process: cytoskeletal reorganization; cell growth, altered | note: regulates lipid binding | PMID 22355135
- S358 phosphorylation: QTYATEWsDDESGNP | function: molecular association, regulation | process: cytoskeletal reorganization | protein binding: RAC1 (induced) | note: dendritic spine formation;  S358 phosphorylation disrupts PACSIN1-ARHGAP17-Rac complex which is essential for Rac1 hydrolysis. | PMID 23420842
